Curated chemical-gene interactions, Comparative Toxicogenomics Database
Organism: Homo sapiens

The compound results in increased expression of mRNA:
- ABCA1, ACOT2, CYP2B6, CYP4A11, CYP7A1, EHHADH, FASN, GPAM, GSTA1, HMGCS1, MTTP, NFE2L2, NQO1, NR1I2, NR1I3, PCK2, PPARA, PPARG, SCD, SLC27A1, SLCO1B1, SOD1, SREBF1, SULT2A1 (PMID 35337807)

The compound binds to protein:
- PPARA, PPARG (PMID 35752307)

The compound results in decreased expression of mRNA:
- SAA1 (PMID 35337807)

Compound: sulfluramid (MeSH C063732)
